Ortholog: hydrogenase-4 component F
KEGG ortholog K12141
Symbol: hyfF
EC: 1.-.-.-

[Functional classification]
  KEGG Orthology (KO) > Not Included in Pathway or Brite > Unclassified: metabolism > Enzymes with EC numbers

[Genes in model organisms]
  Escherichia coli K-12 MG1655: hyfF
  Mycobacterium tuberculosis H37Rv: hycQ

[Cross-references]
  COG: COG0651
  TC: 3.D.1.9.1

[References]
  Andrews SC et al. A 12-cistron Escherichia coli operon (hyf) encoding a putative proton-translocating formate hydrogenlyase system. Microbiology 143 ( Pt 11):3633-47 (1997) PMID:9387241
